Organism: Homo sapiens
Source: CORUM
Purification: molecular sieving; x-ray crystallography
Reference: PMID 21478274

Subunits (3):
- CENPA (centromere protein A): Histone H3-like centromeric protein A
- H4C1 (H4 clustered histone 1): Histone H4
- HJURP (Holliday junction recognition protein): Holliday junction recognition protein

Complex: CENPA-histone H4-HJURP complex
HJURP binds to the CENPA-histone H4 heterodimer and prevents tetramer formation of CENPA and histone H4.
Synonyms: CENPA-HIST1H4A-HJURP complex
Functions: chromatin organization; nucleosome assembly
